Left side:
- 3,4,5-trihydroxybenzoate [gallate] (outside): CHEBI:16918; formula C7H5O5, charge -1; SMILES O=C([O-])c1cc(O)c(O)c(O)c1
- H(+) [hydron] (outside): CHEBI:15378; formula H, charge 1; SMILES [H+]
Right side:
- 3,4,5-trihydroxybenzoate [gallate] (inside): CHEBI:16918; formula C7H5O5, charge -1; SMILES O=C([O-])c1cc(O)c(O)c(O)c1
- H(+) [hydron] (inside): CHEBI:15378; formula H, charge 1; SMILES [H+]
Reaction SMILES (left to right): O=C([O-])C1=CC(O)=C(O)C(O)=C1.[H+]>>O=C([O-])C1=CC(O)=C(O)C(O)=C1.[H+]
Status: approved, transport across a membrane, chemically balanced.

Enzymes curated in Swiss-Prot (1 proteins, 1 organisms):
- Pseudomonas putida (Arthrobacter siderocapsulatus): galT, Gallate transporter (E8ZB61; physiological direction left-to-right; experimental; PMID:21219457)

Literature: PMID:21219457

These participants make up RHEA:36471: 3,4,5-trihydroxybenzoate(out) + H(+)(out) = 3,4,5-trihydroxybenzoate(in) + H(+)(in)
